Curated chemical-gene interactions, Comparative Toxicogenomics Database
Organism: Macaca fuscata

Interactions in context:
- the compound binds to and affects the activity of HTR1A protein (PMID 17202474)
- the compound binds to and affects the activity of HTR1B protein (PMID 17202474)

Compound: Serotonin (MeSH D012701)
